# Intraflagellar transport complex B
Organism: Mus musculus
Complex Portal accession: CPX-5028
Also called: Intraflagellar transport particle B; Intraciliary transport particle B; Intraciliary transport complex B; IFT complex B; IFT-B complex

IFT particles, composed of the IFT-A and IFT-B (CPX-5022) complexes, enable bidirectional motility along axoneme microtubules essential for the formation (ciliogenesis) and maintenance of cilia that assemble within a membrane projection from the cell surface. Outward or anterograde movement from the cell body to the ciliary tip is powered by kinesin-2 while the inward or retrograde movement back to the cell body is powered by cytoplasmic Dynein-2 motor. Required to recruit Tulp3 (O88413) to primary cilia to allow entry into cilia of G protein-coupled receptors (GPCRs). Interacts with the BBSome complex (CPX-1909) to mediate ciliary transport.

Properties: The complex can be divided into the two subcomplexes: the core subcomplex is composed of Hspb1 (Ift25), Ift22, Ift27, Ift46, Ift52, Ift74, Ift81, Ift88, Ttc26 (Ift56) and Ttc30B (Ift70); the peripheral subcomplex is composed of Cluap1, Ift172, Ift20, Ift57, Ift80 and Traf3ip1 (Ift54). The core and peripheral subcomplexes are connected by the interaction between Ift57, Cluap1, Ift88 and Ift52.

Gene Ontology: cilium (GO:0005929); cilium assembly (GO:0060271); intraciliary anterograde transport (GO:0035720); intraciliary transport particle B (GO:0030992)

Components:
- Ift81 (Intraflagellar transport protein 81 homolog, UniProt O35594)
- Ift54 (Intraflagellar transport protein 54, UniProt Q149C2)
- Ift20 (Intraflagellar transport protein 20 homolog, UniProt Q61025)
- Ift88 (Intraflagellar transport protein 88 homolog, UniProt Q61371)
- Ift52 (Intraflagellar transport protein 52 homolog, UniProt Q62559)
- Ift172 (Intraflagellar transport protein 172 homolog, UniProt Q6VH22)
- Ift74 (Intraflagellar transport protein 74 homolog, UniProt Q8BKE9)
- Ift56 (Intraflagellar transport protein 56, UniProt Q8BS45)
- Ift57 (Intraflagellar transport protein 57 homolog, UniProt Q8BXG3)
- Ift80 (Intraflagellar transport protein 80 homolog, UniProt Q8K057)
- Ift38 (Intraflagellar transport protein 38, UniProt Q8R3P7)
- Ift70b (Intraflagellar transport protein 70B, UniProt Q9CY00)
- Ift27 (Intraflagellar transport protein 27 homolog, UniProt Q9D0P8)
- Ift25 (Intraflagellar transport protein 25 homolog, UniProt Q9D6H2)
- Ift22 (Intraflagellar transport protein 22 homolog, UniProt Q9DAI2)
- Ift46 (Intraflagellar transport protein 46 homolog, UniProt Q9DB07)

Evidence: biological system reconstruction evidence based on inference from background scientific knowledge used in manual assertion (ECO:0005547)
References: PMID 29272450, PMID 23945166, PMID 22118932, PMID 26498262, PMID 26980730